MNXR136316: anteisoheptadecanoyl-lipoteichoic acid synthesis (n=24), unlinked, D-alanine substituted

Reaction: 24 D-alanine (MNXM1105731) + 24 ATP (MNXM3) + Anteisoheptadecanoyllipoteichoic acid (n=24), linked, unsubstituted (MNXM5622) = 24 diphosphate (MNXM11) + 24 AMP (MNXM728294) + Anteisoheptadecanoyllipoteichoic acid (n=24), linked, D-alanine substituted (MNXM8306)
Not balanced or not checked.
Compounds:
- D-alanine (MNXM1105731; chebi:57416), C3H7NO2, charge 0, SMILES C[C@@H]([NH3+])C(=O)[O-]
- ATP (MNXM3; chebi:30616), C10H12N5O13P3, charge -4, SMILES NC1=NC=NC2=C1N=CN2[C@@H]1O[C@H](COP(=O)([O-])OP(=O)([O-])OP(=O)([O-])[O-])[C@@H](O)[C@H]1O
- Anteisoheptadecanoyllipoteichoic acid (n=24), linked, unsubstituted (MNXM5622; seedM:cpd15750)
- diphosphate (MNXM11; chebi:33019), HO7P2, charge -3, SMILES [H]OP(=O)([O-])OP(=O)([O-])[O-]
- AMP (MNXM728294; chebi:456215), C10H12N5O7P, charge -2, SMILES NC1=NC=NC2=C1N=CN2[C@@H]1O[C@H](COP(=O)([O-])[O-])[C@@H](O)[C@H]1O
- Anteisoheptadecanoyllipoteichoic acid (n=24), linked, D-alanine substituted (MNXM8306; seedM:cpd15777)

The same reaction in each source database:
- ModelSEED rxn10320 (anteisoheptadecanoyl-lipoteichoic acid synthesis (n=24), unlinked, D-alanine substituted): 24 ATP + 24 D-Alanine + Anteisoheptadecanoyllipoteichoic acid (n=24), linked, unsubstituted = 24 PPi + 24 AMP + 48 H+ + Anteisoheptadecanoyllipoteichoic acid (n=24), linked, D-alanine substituted
